thiamin pyrophosphokinase (Thiamine pyrophosphokinase, THI80, UniProt P35202)

Organism: Saccharomyces cerevisiae S288C
EC: 2.7.6.2

Reactions catalysed
Thiamine + Adenosine triphosphate => Hydrogen Ion + Adenosine monophosphate + Thiamine pyrophosphate

Function
Essential protein, it is the only enzyme in yeast capable of synthesizing thiamine pyrophosphate (TPP).